Vmn2r26 (MGI:MGI:2678394)
Organism: Mus musculus
Type: Gene Ontology causal activity model

Annotated activities:
- Vmn2r26 has G protein-coupled olfactory receptor activity; occurs in vomeronasal sensory neuron [PMID 29465786]
- Vmn2r26 acts causally upstream of or within neuron differentiation (occurs in vomeronasal sensory neuron) [PMID 29465786]